# Eythropoietin receptor
Class: catalytic receptor
Family: Prolactin receptor family
Genes: human EPOR; mouse Epor; rat Epor

Ligands:
Endogenous: erythropoietin [EPO] (agonist, selective; pIC50 11.1; human; PMID 16982323)
Approved drug: peginesatide (agonist; pIC50 10.4; human; PMID 16982323)
cibinetide (agonist, selective; human)